Otog (MGI:MGI:1202064)
Organism: Mus musculus
Type: Gene Ontology causal activity model

Annotated activities:
- Otog acts causally upstream of or within adult locomotory behavior [PMID 10655058]
- Otog acts causally upstream of or within sensory perception of sound [PMID 10655058]
- Otog has structural molecule activity [PMID 10655058]
Other statements:
- Otog (located in cytosol) [PMID 9405633]
- Otog (located in extracellular matrix) [PMID 9405633]